MNXR156088: 3 hydroxyacyl CoA dehydratase 3 hydroxyheptanoyl CoA

Reaction: 3 Hydroxyheptanoyl CoA = Hep 2 enoyl CoA + H2O
Not balanced or not checked.

The same reaction in each source database:
- BiGG ECOAH14 (3 hydroxyacyl CoA dehydratase 3 hydroxyheptanoyl CoA): 3 Hydroxyheptanoyl CoA = H2O H2O + Hep 2 enoyl CoA
